Relations of Homo sapiens TTC34 in Comparative Toxicogenomics Database, through Pathway Commons

TTC34 is affected by aflatoxin B1 [PMID 30157460]; benzo[e]pyrene [PMID 30157460]; bisphenol A [PMID 31601247]; methapyrilene [PMID 30157460]; ozone [PMID 35430440].